perfluorooctane sulfonic acid (part 8 of 39)
Mus musculus, Comparative Toxicogenomics Database, MeSH C076994

- [perfluorooctane sulfonic acid co-treated with Pectins] results in increased expression of COLGALT2 mRNA (PMID 36331819)
- [perfluorooctane sulfonic acid co-treated with Cellulose] results in increased expression of COMMD10 mRNA (PMID 36331819)
- [perfluorooctane sulfonic acid co-treated with Pectins] results in increased expression of COMMD10 mRNA (PMID 36331819)
- [perfluorooctane sulfonic acid co-treated with Inulin] results in decreased expression of COMMD3 mRNA (PMID 36331819)
- [perfluorooctane sulfonic acid co-treated with Inulin] results in increased expression of COMMD7 mRNA (PMID 36331819)
- [perfluorooctane sulfonic acid co-treated with Inulin] results in increased expression of COMT mRNA (PMID 36331819)
- [perfluorooctane sulfonic acid co-treated with Cellulose] results in increased expression of COMTD1 mRNA (PMID 36331819)
- [perfluorooctane sulfonic acid co-treated with Pectins] results in increased expression of COMTD1 mRNA (PMID 36331819)
- [perfluorooctane sulfonic acid co-treated with Cellulose] results in decreased expression of COPB1 mRNA (PMID 36331819)
- [perfluorooctane sulfonic acid co-treated with Inulin] results in decreased expression of COPB1 mRNA (PMID 36331819)
- [perfluorooctane sulfonic acid co-treated with Pectins] results in decreased expression of COPB1 mRNA (PMID 36331819)
- [perfluorooctane sulfonic acid co-treated with Cellulose] results in decreased expression of COPB2 mRNA (PMID 36331819)
- [perfluorooctane sulfonic acid co-treated with Inulin] results in decreased expression of COPB2 mRNA (PMID 36331819)
- [perfluorooctane sulfonic acid co-treated with Pectins] results in decreased expression of COPB2 mRNA (PMID 36331819)
- [perfluorooctane sulfonic acid co-treated with Cellulose] results in increased expression of COPE mRNA (PMID 36331819)
- [perfluorooctane sulfonic acid co-treated with Inulin] results in decreased expression of COPG1 mRNA (PMID 36331819)
- [perfluorooctane sulfonic acid co-treated with Pectins] results in decreased expression of COPG1 mRNA (PMID 36331819)
- [perfluorooctane sulfonic acid co-treated with Cellulose] results in increased expression of COPS5 mRNA (PMID 36331819)
- [perfluorooctane sulfonic acid co-treated with Cellulose] results in increased expression of COPS7A mRNA (PMID 36331819)
- [perfluorooctane sulfonic acid co-treated with Cellulose] results in decreased expression of COPS7B mRNA (PMID 36331819)
- [perfluorooctane sulfonic acid co-treated with Cellulose] results in increased expression of COPZ2 mRNA (PMID 36331819)
- [perfluorooctane sulfonic acid co-treated with Inulin] results in increased expression of COPZ2 mRNA (PMID 36331819)
- [perfluorooctane sulfonic acid co-treated with Pectins] results in increased expression of COPZ2 mRNA (PMID 36331819)
- [perfluorooctane sulfonic acid co-treated with Cellulose] results in decreased expression of COQ10A mRNA (PMID 36331819)
- [perfluorooctane sulfonic acid co-treated with Inulin] results in decreased expression of COQ10A mRNA (PMID 36331819)
- [perfluorooctane sulfonic acid co-treated with Pectins] results in decreased expression of COQ10A mRNA (PMID 36331819)
- [perfluorooctane sulfonic acid co-treated with Inulin] results in decreased expression of COQ10B mRNA (PMID 36331819)
- [perfluorooctane sulfonic acid co-treated with Inulin] results in increased expression of COQ2 mRNA (PMID 36331819)
- [perfluorooctane sulfonic acid co-treated with Cellulose] results in increased expression of COQ4 mRNA (PMID 36331819)
- [perfluorooctane sulfonic acid co-treated with Inulin] results in increased expression of COQ4 mRNA (PMID 36331819)
- [perfluorooctane sulfonic acid co-treated with Pectins] results in increased expression of COQ4 mRNA (PMID 36331819)
- [perfluorooctane sulfonic acid co-treated with Cellulose] results in increased expression of COQ5 mRNA (PMID 36331819)
- [perfluorooctane sulfonic acid co-treated with Cellulose] results in increased expression of COQ6 mRNA (PMID 36331819)
- [perfluorooctane sulfonic acid co-treated with Cellulose] results in increased expression of COQ7 mRNA (PMID 36331819)
- [perfluorooctane sulfonic acid co-treated with Pectins] results in increased expression of COQ7 mRNA (PMID 36331819)
- [perfluorooctane sulfonic acid co-treated with Inulin] results in increased expression of COQ8A mRNA (PMID 36331819)
- [perfluorooctane sulfonic acid co-treated with Cellulose] results in increased expression of COQ8B mRNA (PMID 36331819)
- [perfluorooctane sulfonic acid co-treated with Inulin] results in increased expression of COQ8B mRNA (PMID 36331819)
- [perfluorooctane sulfonic acid co-treated with Cellulose] results in increased expression of CORO1A mRNA (PMID 36331819)
- [perfluorooctane sulfonic acid co-treated with Cellulose] results in increased expression of CORO1B mRNA (PMID 36331819)
- [perfluorooctane sulfonic acid co-treated with Inulin] results in increased expression of CORO1B mRNA (PMID 36331819)
- [perfluorooctane sulfonic acid co-treated with Pectins] results in increased expression of CORO1B mRNA (PMID 36331819)
- [perfluorooctane sulfonic acid co-treated with Inulin] results in decreased expression of CORO1C mRNA (PMID 36331819)
- [perfluorooctane sulfonic acid co-treated with Cellulose] results in increased expression of CORO6 mRNA (PMID 36331819)
- [perfluorooctane sulfonic acid co-treated with Cellulose] results in increased expression of CORO7 mRNA (PMID 36331819)
- [perfluorooctane sulfonic acid co-treated with Inulin] results in increased expression of CORO7 mRNA (PMID 36331819)
- [perfluorooctane sulfonic acid co-treated with Cellulose] results in increased expression of COTL1 mRNA (PMID 36331819)
- [perfluorooctane sulfonic acid co-treated with Pectins] results in increased expression of COTL1 mRNA (PMID 36331819)
- [perfluorooctane sulfonic acid co-treated with Cellulose] results in increased expression of COX19 mRNA (PMID 36331819)
- [perfluorooctane sulfonic acid co-treated with Pectins] results in increased expression of COX19 mRNA (PMID 36331819)
- [perfluorooctane sulfonic acid co-treated with Cellulose] results in increased expression of COX4I1 mRNA (PMID 36331819)
- PPARA protein inhibits the reaction [perfluorooctane sulfonic acid results in decreased expression of COX4I1 mRNA] (PMID 20936131)
- PPARA protein inhibits the reaction [perfluorooctane sulfonic acid results in decreased expression of COX5A mRNA] (PMID 20936131)
- PPARA protein inhibits the reaction [perfluorooctane sulfonic acid results in decreased expression of COX5B mRNA] (PMID 20936131)
- [perfluorooctane sulfonic acid co-treated with Cellulose] results in increased expression of COX6B1 mRNA (PMID 36331819)
- PPARA protein inhibits the reaction [perfluorooctane sulfonic acid results in decreased expression of COX6B1 mRNA] (PMID 20936131)
- [perfluorooctane sulfonic acid co-treated with Cellulose] results in increased expression of COX6B2 mRNA (PMID 36331819)
- [perfluorooctane sulfonic acid co-treated with Inulin] results in decreased expression of COX6C2 mRNA (PMID 36331819)
- [perfluorooctane sulfonic acid co-treated with Cellulose] results in decreased expression of COX7A1 mRNA (PMID 36331819)
- [perfluorooctane sulfonic acid co-treated with Pectins] results in increased expression of COX7B mRNA (PMID 36331819)
- PPARA protein inhibits the reaction [perfluorooctane sulfonic acid results in decreased expression of COX8A mRNA] (PMID 20936131)
- [perfluorooctane sulfonic acid co-treated with Cellulose] results in increased expression of CP mRNA (PMID 36331819)
- [perfluorooctane sulfonic acid co-treated with Cellulose] results in decreased expression of CPB2 mRNA (PMID 36331819)
- [perfluorooctane sulfonic acid co-treated with Pectins] results in decreased expression of CPB2 mRNA (PMID 36331819)
- [perfluorooctane sulfonic acid co-treated with Cellulose] results in increased expression of CPEB1 mRNA (PMID 36331819)
- [perfluorooctane sulfonic acid co-treated with Pectins] results in increased expression of CPEB1 mRNA (PMID 36331819)
- [perfluorooctane sulfonic acid co-treated with Cellulose] results in decreased expression of CPEB2 mRNA (PMID 36331819)
- [perfluorooctane sulfonic acid co-treated with Cellulose] results in increased expression of CPEB3 mRNA (PMID 36331819)
- [perfluorooctane sulfonic acid co-treated with Inulin] results in increased expression of CPEB3 mRNA (PMID 36331819)
- [perfluorooctane sulfonic acid co-treated with Cellulose] results in decreased expression of CPEB4 mRNA (PMID 36331819)
- [perfluorooctane sulfonic acid co-treated with Cellulose] results in decreased expression of CPN1 mRNA (PMID 36331819)
- [perfluorooctane sulfonic acid co-treated with Cellulose] results in decreased expression of CPN2 mRNA (PMID 36331819)
- [perfluorooctane sulfonic acid co-treated with Inulin] results in decreased expression of CPN2 mRNA (PMID 36331819)
- [perfluorooctane sulfonic acid co-treated with Pectins] results in decreased expression of CPN2 mRNA (PMID 36331819)
- [perfluorooctane sulfonic acid co-treated with Cellulose] results in decreased expression of CPNE2 mRNA (PMID 36331819)
- [perfluorooctane sulfonic acid co-treated with Pectins] results in decreased expression of CPNE2 mRNA (PMID 36331819)
- [perfluorooctane sulfonic acid co-treated with Cellulose] results in decreased expression of CPNE5 mRNA (PMID 36331819)
- [perfluorooctane sulfonic acid co-treated with Cellulose] results in increased expression of CPNE8 mRNA (PMID 36331819)
- [perfluorooctane sulfonic acid co-treated with Pectins] results in increased expression of CPNE8 mRNA (PMID 36331819)
- [perfluorooctane sulfonic acid co-treated with Cellulose] results in decreased expression of CPS1 mRNA (PMID 36331819)
- [perfluorooctane sulfonic acid co-treated with Inulin] results in decreased expression of CPS1 mRNA (PMID 36331819)
- [perfluorooctane sulfonic acid co-treated with Pectins] results in decreased expression of CPSF1 mRNA (PMID 36331819)
- [perfluorooctane sulfonic acid co-treated with Pectins] results in decreased expression of CPSF2 mRNA (PMID 36331819)
- [perfluorooctane sulfonic acid co-treated with Inulin] results in increased expression of CPSF4L mRNA (PMID 36331819)
- [perfluorooctane sulfonic acid co-treated with Cellulose] results in decreased expression of CPSF7 mRNA (PMID 36331819)
- [perfluorooctane sulfonic acid co-treated with Inulin] results in decreased expression of CPSF7 mRNA (PMID 36331819)
- [perfluorooctane sulfonic acid co-treated with Pectins] results in decreased expression of CPSF7 mRNA (PMID 36331819)
- [perfluorooctane sulfonic acid co-treated with Cellulose] results in decreased expression of CPT1A mRNA (PMID 36331819)
- [perfluorooctane sulfonic acid co-treated with Inulin] results in decreased expression of CPT1A mRNA (PMID 36331819)
- [perfluorooctane sulfonic acid co-treated with Pectins] results in decreased expression of CPT1A mRNA (PMID 36331819)
- perfluorooctane sulfonic acid inhibits the reaction [Dietary Fats results in increased expression of CPT1A protein] (PMID 32979393)
- [Dietary Fats co-treated with perfluorooctane sulfonic acid] results in increased expression of CPT1B mRNA (PMID 32979393)
- [perfluorooctane sulfonic acid co-treated with Inulin] results in decreased expression of CPXM1 mRNA (PMID 36331819)
- [perfluorooctane sulfonic acid co-treated with Cellulose] results in increased expression of CPZ mRNA (PMID 36331819)
- [N-(2-(4-bromocinnamylamino)ethyl)-5-isoquinolinesulfonamide co-treated with SB 203580] inhibits the reaction [perfluorooctane sulfonic acid inhibits the reaction [[CRTC2 protein binds to CREB1 protein modified form] which binds to STAR promoter]] (PMID 33359577)
- [N-(2-(4-bromocinnamylamino)ethyl)-5-isoquinolinesulfonamide co-treated with SB 203580] inhibits the reaction [perfluorooctane sulfonic acid results in increased phosphorylation of CREB1 protein] (PMID 33359577)
- N-(2-(4-bromocinnamylamino)ethyl)-5-isoquinolinesulfonamide inhibits the reaction [perfluorooctane sulfonic acid inhibits the reaction [[CRTC2 protein binds to CREB1 protein modified form] which binds to STAR promoter]] (PMID 33359577)
- N-(2-(4-bromocinnamylamino)ethyl)-5-isoquinolinesulfonamide inhibits the reaction [perfluorooctane sulfonic acid results in increased phosphorylation of CREB1 protein] (PMID 33359577)
- [perfluorooctane sulfonic acid co-treated with Cellulose] results in decreased expression of CREB1 mRNA (PMID 36331819)
- [perfluorooctane sulfonic acid co-treated with Pectins] results in decreased expression of CREB1 mRNA (PMID 36331819)
- perfluorooctane sulfonic acid inhibits the reaction [CRTC2 protein binds to CREB1 protein modified form] (PMID 33359577)
- perfluorooctane sulfonic acid inhibits the reaction [[CRTC2 protein binds to CREB1 protein modified form] which binds to STAR promoter] (PMID 33359577)
- SB 203580 inhibits the reaction [perfluorooctane sulfonic acid inhibits the reaction [[CRTC2 protein binds to CREB1 protein modified form] which binds to STAR promoter]] (PMID 33359577)
- SB 203580 inhibits the reaction [perfluorooctane sulfonic acid results in increased phosphorylation of CREB1 protein] (PMID 33359577)
- [perfluorooctane sulfonic acid co-treated with Cellulose] results in decreased expression of CREB3 mRNA (PMID 36331819)
- [perfluorooctane sulfonic acid co-treated with Inulin] results in decreased expression of CREBBP mRNA (PMID 36331819)
- [perfluorooctane sulfonic acid co-treated with Cellulose] results in decreased expression of CREBL2 mRNA (PMID 36331819)
- [perfluorooctane sulfonic acid co-treated with Pectins] results in increased expression of CREBRF mRNA (PMID 36331819)
- [perfluorooctane sulfonic acid co-treated with Cellulose] results in increased expression of CREG1 mRNA (PMID 36331819)
- [perfluorooctane sulfonic acid co-treated with Inulin] results in increased expression of CREG1 mRNA (PMID 36331819)
- [perfluorooctane sulfonic acid co-treated with Pectins] results in increased expression of CREG1 mRNA (PMID 36331819)
- [perfluorooctane sulfonic acid co-treated with Cellulose] results in decreased expression of CRELD2 mRNA (PMID 36331819)
- [perfluorooctane sulfonic acid co-treated with Inulin] results in decreased expression of CRELD2 mRNA (PMID 36331819)
- [perfluorooctane sulfonic acid co-treated with Pectins] results in decreased expression of CRELD2 mRNA (PMID 36331819)
- [perfluorooctane sulfonic acid co-treated with Cellulose] results in decreased expression of CREM mRNA (PMID 36331819)
- [perfluorooctane sulfonic acid co-treated with Inulin] results in decreased expression of CREM mRNA (PMID 36331819)
- [perfluorooctane sulfonic acid co-treated with Pectins] results in decreased expression of CREM mRNA (PMID 36331819)
- [perfluorooctane sulfonic acid co-treated with Cellulose] results in increased expression of CRIM1 mRNA (PMID 36331819)
- [perfluorooctane sulfonic acid co-treated with Inulin] results in increased expression of CRIM1 mRNA (PMID 36331819)
- [perfluorooctane sulfonic acid co-treated with Pectins] results in increased expression of CRIM1 mRNA (PMID 36331819)
- [perfluorooctane sulfonic acid co-treated with Cellulose] results in increased expression of CRIP1 mRNA (PMID 36331819)
- [perfluorooctane sulfonic acid co-treated with Inulin] results in decreased expression of CRISPLD2 mRNA (PMID 36331819)
- [perfluorooctane sulfonic acid co-treated with Cellulose] results in decreased expression of CRK mRNA (PMID 36331819)
- [perfluorooctane sulfonic acid co-treated with Cellulose] results in decreased expression of CRKL mRNA (PMID 36331819)
- [perfluorooctane sulfonic acid co-treated with Cellulose] results in increased expression of CRLS1 mRNA (PMID 36331819)
- [perfluorooctane sulfonic acid co-treated with Cellulose] results in decreased expression of CRNKL1 mRNA (PMID 36331819)
- [perfluorooctane sulfonic acid co-treated with Cellulose] results in decreased expression of CRP mRNA (PMID 36331819)
- [perfluorooctane sulfonic acid co-treated with Pectins] results in decreased expression of CRP mRNA (PMID 36331819)
- [perfluorooctane sulfonic acid co-treated with Cellulose] results in increased expression of CRTAP mRNA (PMID 36331819)
- [N-(2-(4-bromocinnamylamino)ethyl)-5-isoquinolinesulfonamide co-treated with SB 203580] inhibits the reaction [perfluorooctane sulfonic acid results in decreased expression of CRTC2 protein] (PMID 33359577)
- N-(2-(4-bromocinnamylamino)ethyl)-5-isoquinolinesulfonamide inhibits the reaction [perfluorooctane sulfonic acid results in decreased expression of CRTC2 protein] (PMID 33359577)
- [perfluorooctane sulfonic acid co-treated with Pectins] results in decreased expression of CRTC2 mRNA (PMID 36331819)
- SB 203580 inhibits the reaction [perfluorooctane sulfonic acid results in decreased expression of CRTC2 protein] (PMID 33359577)
- [perfluorooctane sulfonic acid co-treated with Cellulose] results in decreased expression of CRTC3 mRNA (PMID 36331819)
- [perfluorooctane sulfonic acid co-treated with Cellulose] results in decreased expression of CRY1 mRNA (PMID 36331819)
- [perfluorooctane sulfonic acid co-treated with Inulin] results in decreased expression of CRY1 mRNA (PMID 36331819)
- [perfluorooctane sulfonic acid co-treated with Pectins] results in decreased expression of CRY1 mRNA (PMID 36331819)
- [perfluorooctane sulfonic acid co-treated with Inulin] results in increased expression of CRYGN mRNA (PMID 36331819)
- [perfluorooctane sulfonic acid co-treated with Cellulose] results in increased expression of CRYL1 mRNA (PMID 36331819)
- [perfluorooctane sulfonic acid co-treated with Cellulose] results in increased expression of CRYM mRNA (PMID 36331819)
- [perfluorooctane sulfonic acid co-treated with Cellulose] results in increased expression of CRYZ mRNA (PMID 36331819)
- [perfluorooctane sulfonic acid co-treated with Inulin] results in increased expression of CRYZ mRNA (PMID 36331819)
- [perfluorooctane sulfonic acid co-treated with Cellulose] results in increased expression of CRYZL2 mRNA (PMID 36331819)
- [perfluorooctane sulfonic acid co-treated with Pectins] results in increased expression of CRYZL2 mRNA (PMID 36331819)
- [perfluorooctane sulfonic acid co-treated with Cellulose] results in increased expression of CS mRNA (PMID 36331819)
- [perfluorooctane sulfonic acid co-treated with Cellulose] results in increased expression of CSAD mRNA (PMID 36331819)
- [perfluorooctane sulfonic acid co-treated with Inulin] results in increased expression of CSAD mRNA (PMID 36331819)
- [perfluorooctane sulfonic acid co-treated with Cellulose] results in increased expression of CSDE1 mRNA (PMID 36331819)
- [perfluorooctane sulfonic acid co-treated with Cellulose] results in increased expression of CSF1R mRNA (PMID 36331819)
- [perfluorooctane sulfonic acid co-treated with Cellulose] results in decreased expression of CSGALNACT2 mRNA (PMID 36331819)
- [perfluorooctane sulfonic acid co-treated with Cellulose] results in decreased expression of CSK mRNA (PMID 36331819)
- [perfluorooctane sulfonic acid co-treated with Cellulose] results in decreased expression of CSNK1A1 mRNA (PMID 36331819)
- [perfluorooctane sulfonic acid co-treated with Inulin] results in decreased expression of CSNK1A1 mRNA (PMID 36331819)
- [perfluorooctane sulfonic acid co-treated with Inulin] results in decreased expression of CSNK1G1 mRNA (PMID 36331819)
- [perfluorooctane sulfonic acid co-treated with Cellulose] results in decreased expression of CSPG5 mRNA (PMID 36331819)
- [perfluorooctane sulfonic acid co-treated with Pectins] results in decreased expression of CSPG5 mRNA (PMID 36331819)
- [perfluorooctane sulfonic acid co-treated with Cellulose] results in decreased expression of CSRNP1 mRNA (PMID 36331819)
- [perfluorooctane sulfonic acid co-treated with Inulin] results in decreased expression of CSRP1 mRNA (PMID 36331819)
- [perfluorooctane sulfonic acid co-treated with Cellulose] results in decreased expression of CSRP2 mRNA (PMID 36331819)
- [perfluorooctane sulfonic acid co-treated with Inulin] results in increased expression of CSRP3 mRNA (PMID 36331819)
- [perfluorooctane sulfonic acid co-treated with Pectins] results in increased expression of CSRP3 mRNA (PMID 36331819)
- [perfluorooctane sulfonic acid co-treated with Cellulose] results in increased expression of CSTB mRNA (PMID 36331819)
- [perfluorooctane sulfonic acid co-treated with Pectins] results in increased expression of CSTB mRNA (PMID 36331819)
- [perfluorooctane sulfonic acid co-treated with Cellulose] results in decreased expression of CSTF2 mRNA (PMID 36331819)
- [perfluorooctane sulfonic acid co-treated with Cellulose] results in decreased expression of CSTF2T mRNA (PMID 36331819)
- [perfluorooctane sulfonic acid co-treated with Inulin] results in decreased expression of CSTF2T mRNA (PMID 36331819)
- [perfluorooctane sulfonic acid co-treated with Inulin] results in increased expression of CTBS mRNA (PMID 36331819)
- [perfluorooctane sulfonic acid co-treated with Pectins] results in increased expression of CTBS mRNA (PMID 36331819)
- [perfluorooctane sulfonic acid co-treated with Cellulose] results in decreased expression of CTCFLOS mRNA (PMID 36331819)
- [perfluorooctane sulfonic acid co-treated with Cellulose] results in decreased expression of CTDSP1 mRNA (PMID 36331819)
- [perfluorooctanoic acid co-treated with perfluorooctane sulfonic acid co-treated with ammonium 2,3,3,3-tetrafluoro-2-(heptafluoropropoxy)-propanoate co-treated with perfluorobutanesulfonic acid] results in increased expression of CTGF mRNA (PMID 39141488)
- [perfluorooctanoic acid co-treated with perfluorooctane sulfonic acid co-treated with ammonium 2,3,3,3-tetrafluoro-2-(heptafluoropropoxy)-propanoate co-treated with perfluorobutanesulfonic acid] results in increased expression of CTGF protein (PMID 39141488)
- [perfluorooctane sulfonic acid co-treated with Cellulose] results in decreased expression of CTIF mRNA (PMID 36331819)
- [perfluorooctane sulfonic acid co-treated with Inulin] results in decreased expression of CTIF mRNA (PMID 36331819)
- [perfluorooctane sulfonic acid co-treated with Pectins] results in decreased expression of CTIF mRNA (PMID 36331819)
- [perfluorooctane sulfonic acid co-treated with Inulin] results in decreased expression of CTLA2A mRNA (PMID 36331819)
- [perfluorooctane sulfonic acid co-treated with Inulin] results in decreased expression of CTNNA1 mRNA (PMID 36331819)
- Lithium Chloride inhibits the reaction [perfluorooctane sulfonic acid results in decreased expression of CTNNB1 protein] (PMID 27018151)
- [perfluorooctane sulfonic acid co-treated with Cellulose] results in decreased expression of CTNNB1 mRNA (PMID 36331819)
- [perfluorooctane sulfonic acid co-treated with Inulin] results in decreased expression of CTNNB1 mRNA (PMID 36331819)
- [perfluorooctane sulfonic acid co-treated with Pectins] results in decreased expression of CTNNB1 mRNA (PMID 36331819)
- [perfluorooctane sulfonic acid co-treated with Inulin] results in decreased expression of CTNNBL1 mRNA (PMID 36331819)
- [perfluorooctane sulfonic acid co-treated with Pectins] results in decreased expression of CTNNBL1 mRNA (PMID 36331819)
- [perfluorooctane sulfonic acid co-treated with Cellulose] results in increased expression of CTPS1 mRNA (PMID 36331819)
- [perfluorooctane sulfonic acid co-treated with Inulin] results in increased expression of CTPS1 mRNA (PMID 36331819)
- [perfluorooctane sulfonic acid co-treated with Pectins] results in increased expression of CTPS1 mRNA (PMID 36331819)
- [perfluorooctane sulfonic acid co-treated with Cellulose] results in increased expression of CTPS2 mRNA (PMID 36331819)
- [perfluorooctane sulfonic acid co-treated with Pectins] results in increased expression of CTPS2 mRNA (PMID 36331819)
- [perfluorooctane sulfonic acid co-treated with Cellulose] results in increased expression of CTSB mRNA (PMID 36331819)
- [perfluorooctane sulfonic acid co-treated with Cellulose] results in decreased expression of CTSC mRNA (PMID 36331819)
- [perfluorooctane sulfonic acid co-treated with Inulin] results in decreased expression of CTSC mRNA (PMID 36331819)
- [perfluorooctane sulfonic acid co-treated with Pectins] results in decreased expression of CTSC mRNA (PMID 36331819)
- [perfluorooctane sulfonic acid co-treated with Cellulose] results in increased expression of CTSD mRNA (PMID 36331819)
- [perfluorooctane sulfonic acid co-treated with Inulin] results in increased expression of CTSD mRNA (PMID 36331819)
- [perfluorooctane sulfonic acid co-treated with Pectins] results in increased expression of CTSD mRNA (PMID 36331819)
- [perfluorooctane sulfonic acid co-treated with Cellulose] results in increased expression of CTSE mRNA (PMID 36331819)
- [perfluorooctane sulfonic acid co-treated with Inulin] results in increased expression of CTSE mRNA (PMID 36331819)
- [perfluorooctane sulfonic acid co-treated with Pectins] results in increased expression of CTSE mRNA (PMID 36331819)
- [perfluorooctane sulfonic acid co-treated with Cellulose] results in decreased expression of CTSF mRNA (PMID 36331819)
- [perfluorooctane sulfonic acid co-treated with Cellulose] results in decreased expression of CTSH mRNA (PMID 36331819)
- [perfluorooctane sulfonic acid co-treated with Cellulose] results in increased expression of CTSJ mRNA (PMID 36331819)
- [perfluorooctane sulfonic acid co-treated with Cellulose] results in increased expression of CTSK mRNA (PMID 36331819)
- [perfluorooctane sulfonic acid co-treated with Cellulose] results in increased expression of CTSL mRNA (PMID 36331819)
- [perfluorooctane sulfonic acid co-treated with Cellulose] results in increased expression of CTSS mRNA (PMID 36331819)
- [perfluorooctane sulfonic acid co-treated with Inulin] results in decreased expression of CTTNBP2 mRNA (PMID 36331819)
- [perfluorooctane sulfonic acid co-treated with Inulin] results in decreased expression of CTTNBP2NL mRNA (PMID 36331819)
- [perfluorooctane sulfonic acid co-treated with Inulin] results in decreased expression of CUEDC1 mRNA (PMID 36331819)
- [perfluorooctane sulfonic acid co-treated with Cellulose] results in decreased expression of CUL2 mRNA (PMID 36331819)
- [perfluorooctane sulfonic acid co-treated with Inulin] results in decreased expression of CUL3 mRNA (PMID 36331819)
- [perfluorooctane sulfonic acid co-treated with Cellulose] results in decreased expression of CUL4A mRNA (PMID 36331819)
- [perfluorooctane sulfonic acid co-treated with Inulin] results in decreased expression of CUL5 mRNA (PMID 36331819)
- [perfluorooctane sulfonic acid co-treated with Cellulose] results in increased expression of CUL7 mRNA (PMID 36331819)
- [perfluorooctane sulfonic acid co-treated with Inulin] results in increased expression of CUTAL mRNA (PMID 36331819)
- [perfluorooctane sulfonic acid co-treated with Cellulose] results in decreased expression of CUTC mRNA (PMID 36331819)
- [perfluorooctane sulfonic acid co-treated with Cellulose] results in decreased expression of CUX1 mRNA (PMID 36331819)
- [perfluorooctane sulfonic acid co-treated with Pectins] results in decreased expression of CWC25 mRNA (PMID 36331819)
- [perfluorooctane sulfonic acid co-treated with Pectins] results in decreased expression of CWF19L1 mRNA (PMID 36331819)
- [perfluorooctane sulfonic acid co-treated with Pectins] results in increased expression of CWF19L2 mRNA (PMID 36331819)
- [perfluorooctane sulfonic acid co-treated with Cellulose] results in decreased expression of CXCL12 mRNA (PMID 36331819)
- [perfluorooctane sulfonic acid co-treated with Inulin] results in decreased expression of CXCL12 mRNA (PMID 36331819)
- [perfluorooctane sulfonic acid co-treated with Pectins] results in decreased expression of CXCL12 mRNA (PMID 36331819)
- [perfluorooctane sulfonic acid co-treated with Cellulose] results in increased expression of CXCL9 mRNA (PMID 36331819)
- [perfluorooctane sulfonic acid co-treated with Inulin] results in increased expression of CXCR1 mRNA (PMID 36331819)
- [perfluorooctane sulfonic acid co-treated with Inulin] results in decreased expression of CXCR5 mRNA (PMID 36331819)
- [perfluorooctane sulfonic acid co-treated with Pectins] results in decreased expression of CXXC1 mRNA (PMID 36331819)
- [perfluorooctane sulfonic acid co-treated with Pectins] results in decreased expression of CXXC5 mRNA (PMID 36331819)
- [perfluorooctane sulfonic acid co-treated with Cellulose] results in decreased expression of CYB561 mRNA (PMID 36331819)
- [perfluorooctane sulfonic acid co-treated with Cellulose] results in decreased expression of CYB561A3 mRNA (PMID 36331819)
- [perfluorooctane sulfonic acid co-treated with Cellulose] results in decreased expression of CYB561D1 mRNA (PMID 36331819)
- [perfluorooctane sulfonic acid co-treated with Cellulose] results in increased expression of CYB5A mRNA (PMID 36331819)
- [perfluorooctane sulfonic acid co-treated with Inulin] results in increased expression of CYB5A mRNA (PMID 36331819)
- [perfluorooctane sulfonic acid co-treated with Pectins] results in increased expression of CYB5A mRNA (PMID 36331819)
- [perfluorooctane sulfonic acid co-treated with Inulin] results in increased expression of CYB5B mRNA (PMID 36331819)
- [perfluorooctane sulfonic acid co-treated with Inulin] results in increased expression of CYB5D2 mRNA (PMID 36331819)
